Escherichia coli K-12 MG1655: enzymatic reactions outside pathways, EC 4.3

Source: EcoCyc

Reactions:
- 2,3-diaminopropanoate + H2O => 2 ammonium + pyruvate (EC 4.3.1.15; 4.3.1.15-RXN)
   enzyme: 2,3-diaminopropionate ammonia-lyase, encoded by ygeX (b2871); cofactors: pyridoxal 5'-phosphate; Km 2,3-diaminopropanoate 170 µM; kcat 2,3-diaminopropanoate 58.6 /s; evidence: experimental, PMID 12596860, 12821154. Note: The Km for D-diaminopropionate is 100 µM, and the Km for L-diaminopropionate is 48 µM [PMID 12596860].
- glutathione => L-cysteinyl-glycine + 5-oxo-L-proline (EC 4.3.2.7; RXN-19024)
   enzyme: glutathione-specific γ-glutamylcyclotransferase, encoded by chaC (b1218); Km glutathione 3100 µM; kcat glutathione 0.216667 /s; evidence: experimental, PMID 27913623
- L-threonine => 2-oxobutanoate + ammonium (EC 4.3.1.19; THREDEHYD-RXN)
   enzyme: threonine deaminase, encoded by ilvA (b3772); cofactors: pyridoxal 5'-phosphate; activated by L-valine; inhibited by D-cysteine, L-cysteine, isoleucine tetrazole, L-leucine, L-isoleucine; Km L-threonine 8000 µM; evidence: experimental, PMID 4573981, 11527960. Note: Inhibition by cysteine is partially competitive with respect to threonine [PMID 7007336].
   enzyme: threonine dehydratase, encoded by tdcB (b3117); cofactors: pyridoxal 5'-phosphate; activated by AMP (allosteric); inhibited by glyoxylate, D-threonine (competitive), a 2-oxo acid, pyruvate, 2-oxobutanoate (competitive), D-serine (competitive); Km L-threonine 70000 µM, L-threonine 11000 µM; evidence: experimental, PMID 4889010, 378926, 6751404. Note: In the absence of the activator AMP, the reported Km for L-threonine rises to 90 mM [PMID 4889010]. Similarly, in another study a Km of 4.55 mM has been reported for L-threonine in the presence of AMP, and a Km of 102 mM in the absence of AMP [PMID 4865701].  Using partially purified protein, a Km for L-threonine of 4.2 mM has been reported [PMID 14285512].  The optimal pH for this enzymatic reaction is not a range, but rather a bimodal distribution, with optimal activity peaks at pH 8 and pH 9.5 [PMID 14285512].  This reaction is irreversible in the presence of the activator AMP. AMP also prevents inhibition by α-ketobutyrate [PMID 4346334].
- O-succinyl-L-homoserine + H2O => H+ + 2-oxobutanoate + succinate + ammonium (EC 4.3.1; METBALT-RXN)
   enzyme: O-succinylhomoserine lyase, encoded by metB (b3939); Km O-succinyl-L-homoserine 330 µM; evidence: experimental, PMID 2405903, 14503880. Note: This γ-elimination (deamination) reaction occurs in the absence of L-cysteine. O-succinyl-L-homoserine is hydrolyzed to succinate, ammonia and 2-oxobutanoate (α-ketobutyrate) [PMID 2405903, 14503880].
- D-serine => pyruvate + ammonium (EC 4.3.1.18; DSERDEAM-RXN)
   enzyme: D-serine ammonia-lyase, encoded by dsdA (b2366); cofactors: pyridoxal 5'-phosphate; inhibited by L-serine (competitive), 2,3-diaminopropanoate (competitive), DL-allothreonine, D-threonine (competitive), O-methylserine (competitive), L-serine; Km D-serine 100 µM, D-serine 350 µM, D-serine 700 µM, D-threonine 910 µM; kcat D-serine 15.7 /s; evidence: experimental, PMID 14216615, 5327100, 5327101, 4917239, 4917240, 789365, 6406501, 3053700, 2644271, 10601247. Note: The enzyme was initially characterized in E. coli Crookes strain [PMID 12999751] and E. coli B [PMID 13271312].
